Summary diagram of the PI3K pathway and cellular activation pathways
PI3K/AKT/mTOR signaling pathway: an important driver and therapeutic target in triple-negative breast cancer. Huan-ping Zhang, et al. Breast Cancer. 2024 Apr 17;31(4). PMC11194209, F2

Summary diagram of the PI3K pathway and cellular activation pathways. PI3K is divided into three classes, of which class I can be subdivided into classes IA and IB. Class IA features tyrosine kinase receptors (RTKs), and class IB is associated with G-protein-coupled receptors (GPCRs). When the corresponding receptor is activated by a growth factor (L) or a chemokine (C), PI3K is recruited to the plasma membrane and is activated, leading to the phosphorylation of PIP2 to produce PIP3. PIP3 recruits and binds AKT and proteins with pleckstrin homology (PH) structural domains such as PDK1. Subsequently, AKT is phosphorylated and activated by PDK1 and the mammalian target of rapamycin complex 2 (mTORC2), triggering several phosphorylation-based signaling cascades. In addition, PTEN negatively regulates the activation of PIP3 by 3’-phosphatase activity, which converts PIP3 to PIP2, thereby stopping the phosphorylation cascade

Possible Homo sapiens genes, matched automatically to the figure's text: KRAS, HRAS, NRAS, ZHX2, ARAF, BRAF, RAF1, MAP2K7, MAP2K1, MAP2K2, EPHB2, MAPK1, MAPK3, PTEN, PDK1, PDPK1, AKT1, AKT2, AKT3, CUX1, SART3, PIK3R1, PIK3R2, ARHGEF7, CBFA2T2, PPP1R13B, PPP1R12C, MTOR, RPTOR, MAPKAP1, RICTOR, MLST8, FZD4, NMUR1, LPAR3, LGR6, MRGPRX3, MRGPRX4, GPR151, OXER1, GPRC6A, MRGPRX1, VN1R17P, GPR166P, GRM1, GRM2, GRM3, GRM4, GRM5, GRM6, GRM7, GRM8, CASR, GABBR1, GABBR2, GPR156, GPR158, GPR179, GPRC5A, GPRC5B, GPRC5C, GPRC5D
